Pathway figure: Mammalian target of rapamycin complex 1 (mTORC1) signaling pathway
Paper: Translational Regulation in Nutrigenomics. Botao Liu, et al. Adv Nutr. 2011 Nov;2(6):511-519. PMC3226388, F3
Text mining of the figure suggests these Homo sapiens genes: TSC1, TSC2, RHEB, MTOR, PDCD4, EEF2K, RPS6, EIF4E, EIF4B

Caption: The mammalian target of rapamycin complex 1 (mTORC1) signaling pathway. Upstream signaling inputs such as phosphoinositide 3-kinase (PI3K)-Akt positively regulates mTORC1 by inhibiting the negative regulator tuberous sclerosis complex (TSC)1/TSC2. mTORC1 also senses amino acid sufficiency via Rag proteins, which serve to control the subcellular localization of mTORC1 independent of TSC. Two downstream targets of mTORC1, S6 kinase (S6K) and eIF4E-binding protein 1 (4EBP1), regulates a number of translation factors, thereby controlling mRNA translation at both initiation and elongation stages. eIF, eukaryotic initiation factor; GβL, G-protein β-subunit-like (also known as mLST8, mammalian lethal with SEC13 protein 8); IGF, insulin-like growth factor; IRS, insulin receptor substrate; mTOR, mammalian target of rapamycin; PDCD4, programmed cell death protein 4; Rheb, Ras homologue enriched in brain.
